A drug

[Properties]
Formula: C21H26N2O3. HCl
Exact mass: 390.171
Mol weight: 390.9037

[Efficacy]
alpha2-Adrenergic receptor antagonist

[Targets]
ADRA2

[Pathways of the targets]
cGMP-PKG signaling pathway (hsa04022)
Neuroactive ligand-receptor interaction (hsa04080)

[Interactions]
Drug interaction

[Class]
Cardiovascular agent
DG01466  Adrenergic receptor antagonist
DG01465  alpha-Adrenergic receptor antagonist
DG01460  alpha2-Adrenergic receptor antagonist

This drug is Yohimbine hydrochloride (USP).
KEGG drug D06671

[Classification]
Anatomical Therapeutic Chemical (ATC) classification > G GENITO URINARY SYSTEM AND SEX HORMONES > G04 UROLOGICALS > G04B UROLOGICALS > G04BE Drugs used in erectile dysfunction > G04BE04 Yohimbin
Classification of Japanese OTC drugs > Agents for  urogenital organs and anus > 31 Other drugs for  urogenital organs and anus
Risk category of Japanese OTC drugs > Drugs requiring guidance > Powerful drugs > Yohimbine
Risk category of Japanese OTC drugs > First-class OTC drugs > Inorganic and organic chemicals > Yohimbine
Target-based classification of drugs > G Protein-coupled receptors > Rhodopsin family > Adrenaline > ADRA2

[Comment]
ATC code: G04BE04
Chemical structure group: DG00485

[Cross-references]
CAS: 65-19-0
PubChem: 47208322
ChEMBL: CHEMBL537669
LigandBox: D06671
NIKKAJI: J237.516H
